Organism: Homo sapiens

Regulation collected from pathway and interaction resources:
1. Signalling regulators without a cited paper, each acts on [this complex]: HSD3B1 [CellChatDB, CellPhoneDB]

Intercellular roles and location: cell surface ligand, receptor, transmembrane

Target: CATSPER3+CATSPERD
Identifier: complex of Q86XM0_Q86XQ3